Tetrahydrofolate interconversion in Xanthomonas oryzae pv. oryzae (strain MAFF 311018)

Class: One-carbon metabolism

Member: Bifunctional protein FolD, gene folD (XOO2061), UniProt Q2P3R1, EC 1.5.1.5, 3.5.4.9
  (6R)-5,10-methylene-5,6,7,8-tetrahydrofolate + NADP(+) = (6R)-5,10-methenyltetrahydrofolate + NADPH [RHEA:22812]
  (6R)-5,10-methenyltetrahydrofolate + H2O = (6R)-10-formyltetrahydrofolate + H(+) [RHEA:23700]
  Evidence for the pathway: by sequence model
Member: Serine hydroxymethyltransferase, gene glyA (XOO3639), UniProt Q2NZ83, EC 2.1.2.1
  (6R)-5,10-methylene-5,6,7,8-tetrahydrofolate + glycine + H2O = (6S)-5,6,7,8-tetrahydrofolate + L-serine [RHEA:15481]
  Cofactors: pyridoxal 5'-phosphate
  Location: Cytoplasm
  Evidence for the pathway: by sequence model
